Calcitriol
Haliotis discus hannai, Comparative Toxicogenomics Database, MeSH D002117

Effects on cell and tissue processes:
- Calcitriol inhibits the reaction [lipopolysaccharide, Escherichia coli O111 B4 results in increased interleukin-1 beta production] (PMID 34637036)
- Calcitriol results in increased negative regulation of apoptotic process (PMID 34637036)
- Calcitriol results in increased positive regulation of autophagy (PMID 34637036)
- Calcitriol inhibits the reaction [lipopolysaccharide, Escherichia coli O111 B4 results in increased positive regulation of I-kappaB kinase/NF-kappaB signaling] (PMID 34637036)
- Calcitriol inhibits the reaction [lipopolysaccharide, Escherichia coli O111 B4 results in increased positive regulation of inflammatory response] (PMID 34637036)
- Calcitriol inhibits the reaction [[lipopolysaccharide, Escherichia coli O111 B4 co-treated with Nigericin] results in increased positive regulation of protein homooligomerization] (PMID 34637036)
- Calcitriol inhibits the reaction [[[lipopolysaccharide, Escherichia coli O111 B4 co-treated with Nigericin] results in increased positive regulation of protein homooligomerization] which results in increased protein-containing complex assembly] (PMID 34637036)
